An enzyme

## Reaction
  S-adenosyl-L-methionine + guanine1405 in 16S rRNA = S-adenosyl-L-homocysteine + N7-methylguanine1405 in 16S rRNA

## Substrates
  S-adenosyl-L-methionine; guanine1405 in 16S rRNA

## Products
  S-adenosyl-L-homocysteine; N7-methylguanine1405 in 16S rRNA

Name of this enzyme: 16S rRNA (guanine1405-N7)-methyltransferase
EC 2.1.1.179
Class: Transferases > Transferring one-carbon groups > Methyltransferases
Systematic name: S-adenosyl-L-methionine:16S rRNA (guanine1405-N7)-methyltransferase
Also called: methyltransferase Sgm; m7G1405 Mtase; Sgm Mtase; Sgm; sisomicin-gentamicin methyltransferase; sisomicin-gentamicin methylase; GrmA; RmtB; RmtC; ArmA

## Comment
  The enzyme from the antibiotic-producing bacterium Micromonospora zionensis specifically methylates guanine1405 at N7 in 16S rRNA, thereby rendering the ribosome resistant to 4,6-disubstituted deoxystreptamine aminoglycosides, which include gentamicins and kanamycins [2].

## Orthologs
  16S rRNA (guanine(1405)-N(7))-methyltransferase (rmt, armA, K18845)

## History
  EC 2.1.1.179 created 2010

## References
  Husain N et al. Structural basis for the methylation of G1405 in 16S rRNA by aminoglycoside resistance methyltransferase Sgm from an antibiotic producer: a diversity of active sites in m7G methyltransferases. Nucleic Acids Res 38:4120-32 (2010) PMID:20194115
  Savic M et al. Determination of the target nucleosides for members of two families of 16S rRNA methyltransferases that confer resistance to partially overlapping groups of aminoglycoside antibiotics. Nucleic Acids Res 37:5420-31 (2009) PMID:19589804
  Tomic TI et al. Aminoglycoside resistance genes sgm and kgmB protect bacterial but not yeast small ribosomal subunits in vitro despite high conservation of the rRNA A-site. Res Microbiol 159:658-62 (2008) PMID:18930134
  Savic M et al. Critical residues for cofactor binding and catalytic activity in the aminoglycoside resistance methyltransferase Sgm. J Bacteriol 190:5855-61 (2008) PMID:18586937
  Maravic Vlahovicek G et al. Modeling and experimental analyses reveal a two-domain structure and amino acids  important for the activity of aminoglycoside resistance methyltransferase Sgm. Biochim Biophys Acta 1784:582-90 (2008) PMID:18343347
  Kojic M et al. Cloning and characterization of an aminoglycoside resistance determinant from Micromonospora zionensis. J Bacteriol 174:7868-72 (1992) PMID:1447159
  Schmitt E et al. Structural bases for 16 S rRNA methylation catalyzed by ArmA and RmtB methyltransferases. J Mol Biol 388:570-82 (2009) PMID:19303884
  Wachino J et al. RmtC introduces G1405 methylation in 16S rRNA and confers high-level aminoglycoside resistance on Gram-positive microorganisms. FEMS Microbiol Lett 311:56-60 (2010) PMID:20722735
  Liou GF et al. Aminoglycoside resistance by ArmA-mediated ribosomal 16S methylation in human bacterial pathogens. J Mol Biol 359:358-64 (2006) PMID:16626740
